2-oxoglutarate dehydrogenase E1 component (sucA, PA1585); also called Alpha-ketoglutarate dehydrogenase

Organism: Pseudomonas aeruginosa PAO1
General function: Involved in oxoglutarate dehydrogenase (succinyl-transferring) activity
Specific function: The 2-oxoglutarate dehydrogenase complex catalyzes the overall conversion of 2-oxoglutarate to succinyl-CoA and CO(2). It contains multiple copies of three enzymatic components:2- oxoglutarate dehydrogenase (E1), dihydrolipoamide succinyltransferase (E2) and lipoamide dehydrogenase (E3)

Reactions
Oxoadipic acid + Enzyme N6-(lipoyl)lysine <=> [Dihydrolipoyllysine-residue succinyltransferase] S-glutaryldihydrolipoyllysine + Carbon dioxide
alpha-Ketoglutarate <=> [Dihydrolipoyllysine-residue succinyltransferase] S-succinyldihydrolipoyllysine + Carbon dioxide
a [2-oxoglutarate dehydrogenase E2 protein] N6-lipoyl-L-lysine + Oxoglutaric acid + Hydrogen ion => a [2-oxoglutarate dehydrogenase E2 protein] N6-S-succinyldihydrolipoyl-L-lysine + Carbon dioxide
Oxoglutaric acid + [dihydrolipoyllysine-residue succinyltransferase] lipoyllysine => [dihydrolipoyllysine-residue succinyltransferase] S-succinyldihydrolipoyllysine + Carbon dioxide
glycine + a tetrahydrofolate + NAD+ => a 5,10-methylene-tetrahydrofolate + ammonium + CO2 + NADH
pyruvate + coenzyme A + NAD+ => acetyl-CoA + CO2 + NADH
pyruvate + lipoamide => S-acetyldihydrolipoamide + CO2
acetyl-CoA + dihydrolipoamide <= S-acetyldihydrolipoamide + coenzyme A
2-oxoglutarate + coenzyme A + NAD+ => succinyl-CoA + CO2 + NADH
a [glycine-cleavage complex H protein] N6-aminomethyldihydrolipoyl-L-lysine + a tetrahydrofolate <=> a [glycine-cleavage complex H protein] N6-dihydrolipoyl-L-lysine + a 5,10-methylene-tetrahydrofolate + ammonium
glycine + a [glycine-cleavage complex H protein] N6-lipoyl-L-lysine + H+ <=> a [glycine-cleavage complex H protein] N6-aminomethyldihydrolipoyl-L-lysine + CO2
succinyl-lipoate + coenzyme A => succinyl-CoA + DIHYDROLIPOYL-OXO-GLUT-E2
2-oxoglutarate + a [2-oxoglutarate dehydrogenase E2 protein] N6-lipoyl-L-lysine + H+ => a [2-oxoglutarate dehydrogenase E2 protein] N6-S-succinyldihydrolipoyl-L-lysine + CO2
glycine + a tetrahydrofolate + NAD + => a 5,10-methylene-tetrahydrofolate + ammonium + CO 2 + NADH
pyruvate + coenzyme A + NAD + => acetyl-CoA + CO 2 + NADH
pyruvate + lipoamide => S-acetyldihydrolipoamide + CO 2
2-oxoglutarate + coenzyme A + NAD + => succinyl-CoA + CO 2 + NADH
glycine + a [glycine-cleavage complex H protein] N6-lipoyl-L-lysine + H + <=> a [glycine-cleavage complex H protein] N6-aminomethyldihydrolipoyl-L-lysine + CO 2
2-oxoglutarate + a [2-oxoglutarate dehydrogenase E2 protein] N6-lipoyl-L-lysine + H + => a [2-oxoglutarate dehydrogenase E2 protein] N6- S-succinyldihydrolipoyl-L-lysine + CO 2

Metabolites
alpha-Ketoglutarate; Carbon dioxide; Coenzyme A; Glutaryl-CoA; Hydrogen ion; NAD; NADH; Oxoadipic acid; Oxoglutaric acid; Succinyl-CoA; Thiamine pyrophosphate

Gene Ontology
Function: binding; catalytic activity; oxidoreductase activity; oxidoreductase activity, acting on the aldehyde or oxo group of donors; oxidoreductase activity, acting on the aldehyde or oxo group of donors, disulfide as acceptor; oxoglutarate dehydrogenase (succinyl-transferring) activity; thiamin pyrophosphate binding; vitamin binding
Process: alcohol metabolic process; glucose catabolic process; glucose metabolic process; glycolysis; hexose metabolic process; metabolic process; monosaccharide metabolic process; small molecule metabolic process